Candidate Homo sapiens genes, from OCR of the figure and alias matching: FGF2, FGF4, SP1, DNMT3B

Caption: Schematic diagram illustrating the role of repression of FGF signaling in inducing Dnmt3b inhibition during early development of IVF embryos. Upper panels: early embryonic development during preimplantation stage are supported via the synergic effect of autocrine and paracrine FGF signaling. Blue and red dots represent FGF2 and FGF4 ligands, which are produced by the oviduct and embryos themselves, respectively. Lower panel: repression of FGF signaling underlies the mechanism responsible for Dnmt3b inhibition and hypomethylation in IVF embryos, MEK/ERK-SP1 pathway plays an essential mediating role during this process.
Paper: Repression of FGF signaling is responsible for Dnmt3b inhibition and impaired de novo DNA methylation during early development of in vitro fertilized embryos. Wei Fu, et al. Int J Biol Sci. 2020;16(15):3085-3099. PMC7545699, F7
Pathway figure: Schematic diagram illustrating the role of repression of FGF signaling in inducing Dnmt3b inhibition during early development of IVF embryos
